PD 173074
Mus musculus, Comparative Toxicogenomics Database, MeSH C115711

PD 173074 results in decreased phosphorylation of protein:
- Mapk1, Mapk3 (PMID 25953896)

Interactions in context:
- PD 173074 inhibits the reaction [PHLPP1 gene mutant form results in increased phosphorylation of MAPK1 protein] (PMID 25953896)
- PD 173074 inhibits the reaction [PHLPP1 gene mutant form results in increased phosphorylation of MAPK3 protein] (PMID 25953896)

Effects on cell and tissue processes:
- PD 173074 inhibits the reaction [PHLPP1 gene mutant form results in increased positive regulation of ERK1 and ERK2 cascade], in Chondrocytes, Cells, Cultured (PMID 25953896)
- PD 173074 results in decreased positive regulation of ERK1 and ERK2 cascade, in Chondrocytes, Cells, Cultured (PMID 25953896)
